Curated chemical-gene interactions, Comparative Toxicogenomics Database (part 3 of 14)
Organism: Mus musculus

- [Tetrachlorodibenzodioxin co-treated with the compound] results in increased expression of ASF1B mRNA (PMID 17942748)
- [Tetrachlorodibenzodioxin co-treated with the compound] results in increased expression of ASH2L mRNA (PMID 17942748)
- [Tetrachlorodibenzodioxin co-treated with the compound] results in increased expression of ASIC2 mRNA (PMID 17942748)
- Fulvestrant inhibits the reaction [the compound results in increased expression of ASNS mRNA] (PMID 16467188)
- [Tetrachlorodibenzodioxin co-treated with the compound] results in increased expression of ASNS mRNA (PMID 17942748)
- [Tetrachlorodibenzodioxin co-treated with the compound] results in increased expression of ASRGL1 mRNA (PMID 17942748)
- the compound results in decreased expression of and affects the localization of ASTL protein (PMID 31931096)
- Melatonin inhibits the reaction [the compound results in decreased expression of and affects the localization of ASTL protein] (PMID 31931096)
- [Tetrachlorodibenzodioxin co-treated with the compound] results in increased expression of ATAD1 mRNA (PMID 17942748)
- [Tetrachlorodibenzodioxin co-treated with the compound] results in increased expression of ATAD3A mRNA (PMID 17942748)
- [Tetrachlorodibenzodioxin co-treated with the compound] results in increased expression of ATE1 mRNA (PMID 17942748)
- Fulvestrant inhibits the reaction [the compound results in increased expression of ATF4 mRNA] (PMID 16467188)
- [Tetrachlorodibenzodioxin co-treated with the compound] results in increased expression of ATF4 mRNA (PMID 17942748)
- [Tetrachlorodibenzodioxin co-treated with the compound] results in increased expression of ATF5 mRNA (PMID 17942748)
- [Tetrachlorodibenzodioxin co-treated with the compound] results in increased expression of ATG12 mRNA (PMID 17942748)
- [Tetrachlorodibenzodioxin co-treated with the compound] results in increased expression of ATG7 mRNA (PMID 17942748)
- [Tetrachlorodibenzodioxin co-treated with the compound] results in increased expression of ATP1B3 mRNA (PMID 17942748)
- [the compound co-treated with Streptozocin] results in decreased expression of ATP2A2 mRNA (PMID 29935216)
- [Tetrachlorodibenzodioxin co-treated with the compound] results in increased expression of ATP5F1A mRNA (PMID 17942748)
- [Tetrachlorodibenzodioxin co-treated with the compound] results in increased expression of ATP5F1B mRNA (PMID 17942748)
- [Tetrachlorodibenzodioxin co-treated with the compound] results in increased expression of ATP5F1D mRNA (PMID 17942748)
- [Tetrachlorodibenzodioxin co-treated with the compound] results in increased expression of ATP5F1E mRNA (PMID 17942748)
- [Tetrachlorodibenzodioxin co-treated with the compound] results in increased expression of ATP5MC1 mRNA (PMID 17942748)
- [Tetrachlorodibenzodioxin co-treated with the compound] results in increased expression of ATP5ME mRNA (PMID 17942748)
- [Tetrachlorodibenzodioxin co-treated with the compound] results in increased expression of ATP5MF mRNA (PMID 17942748)
- [Tetrachlorodibenzodioxin co-treated with the compound] results in increased expression of ATP5MG mRNA (PMID 17942748)
- [Tetrachlorodibenzodioxin co-treated with the compound] results in increased expression of ATP5PD mRNA (PMID 17942748)
- [Tetrachlorodibenzodioxin co-treated with the compound] results in increased expression of ATP5PO mRNA (PMID 17942748)
- [Tetrachlorodibenzodioxin co-treated with the compound] results in increased expression of ATP6V0A1 mRNA (PMID 17942748)
- [Tetrachlorodibenzodioxin co-treated with the compound] results in increased expression of ATP6V1D mRNA (PMID 17942748)
- [Tetrachlorodibenzodioxin co-treated with the compound] results in increased expression of ATP6V1E2 mRNA (PMID 17942748)
- [Tetrachlorodibenzodioxin co-treated with the compound] results in increased expression of ATP7A mRNA (PMID 17942748)
- [Tetrachlorodibenzodioxin co-treated with the compound] results in increased expression of ATP9A mRNA (PMID 17942748)
- [Tetrachlorodibenzodioxin co-treated with the compound] results in increased expression of ATXN10 mRNA (PMID 17942748)
- [Ibuprofen co-treated with hydroxyibuprofen co-treated with Diclofenac co-treated with the compound] results in decreased expression of AURKAIP1 mRNA (PMID 37844793)
- [Tetrachlorodibenzodioxin co-treated with the compound] results in increased expression of AURKB mRNA (PMID 17942748)
- [Tetrachlorodibenzodioxin co-treated with the compound] results in increased expression of AVEN mRNA (PMID 17942748)
- [Tetrachlorodibenzodioxin co-treated with the compound] results in increased expression of AVPI1 mRNA (PMID 17942748)
- [Tetrachlorodibenzodioxin co-treated with the compound] results in increased expression of AZGP1 mRNA (PMID 17942748)
- [Tetrachlorodibenzodioxin co-treated with the compound] results in increased expression of AZI2 mRNA (PMID 17942748)
- [Tetrachlorodibenzodioxin co-treated with the compound] results in increased expression of B3GNT7 mRNA (PMID 17942748)
- [Tetrachlorodibenzodioxin co-treated with the compound] results in increased expression of B4GALNT1 mRNA (PMID 17942748)
- [Tetrachlorodibenzodioxin co-treated with the compound] results in increased expression of B4GAT1 mRNA (PMID 17942748)
- [Tetrachlorodibenzodioxin co-treated with the compound] results in increased expression of B9D1 mRNA (PMID 17942748)
- [Tetrachlorodibenzodioxin co-treated with the compound] results in increased expression of BAG3 mRNA (PMID 17942748)
- [Tetrachlorodibenzodioxin co-treated with the compound] results in increased expression of BAIAP2 mRNA (PMID 17942748)
- [Tetrachlorodibenzodioxin co-treated with the compound] results in increased expression of BANF1 mRNA (PMID 17942748)
- [Tetrachlorodibenzodioxin co-treated with the compound] results in increased expression of BANP mRNA (PMID 17942748)
- [Tetrachlorodibenzodioxin co-treated with the compound] results in increased expression of BARHL1 mRNA (PMID 17942748)
- [Tetrachlorodibenzodioxin co-treated with the compound] results in increased expression of BAZ2A mRNA (PMID 17942748)
- [Tetrachlorodibenzodioxin co-treated with the compound] results in increased expression of BBC3 mRNA (PMID 17942748)
- [Tetrachlorodibenzodioxin co-treated with the compound] results in increased expression of BBS1 mRNA (PMID 17942748)
- [Tetrachlorodibenzodioxin co-treated with the compound] results in increased expression of BCAT1 mRNA (PMID 17942748)
- [Tetrachlorodibenzodioxin co-treated with the compound] results in increased expression of BCCIP mRNA (PMID 17942748)
- [Tetrachlorodibenzodioxin co-treated with the compound] results in increased expression of BCKDHA mRNA (PMID 17942748)
- [Tetrachlorodibenzodioxin co-treated with the compound] results in increased expression of BCKDK mRNA (PMID 17942748)
- [Tetrachlorodibenzodioxin co-treated with the compound] results in increased expression of BCL11A mRNA (PMID 17942748)
- the compound promotes the reaction [Streptozocin results in decreased expression of BCL2 protein] (PMID 24781736)
- [Streptozocin co-treated with the compound] results in increased expression of BCL2 mRNA (PMID 24781736)
- [Tetrachlorodibenzodioxin co-treated with the compound] results in increased expression of BCL2L13 mRNA (PMID 17942748)
- [the compound co-treated with ESR1 protein] inhibits the reaction [IL1B protein results in increased expression of BCL3 mRNA] (PMID 12072388)
- the compound inhibits the reaction [IL1B protein results in increased expression of BCL3 mRNA] (PMID 12072388)
- [Tetrachlorodibenzodioxin co-treated with the compound] results in decreased expression of BCL6B mRNA (PMID 17942748)
- [Tetrachlorodibenzodioxin co-treated with the compound] results in increased expression of BCLAF1 mRNA (PMID 17942748)
- [Tetrachlorodibenzodioxin co-treated with the compound] results in increased expression of BCS1L mRNA (PMID 17942748)
- [Tetrachlorodibenzodioxin co-treated with the compound] results in increased expression of BECN1 mRNA (PMID 17942748)
- [Tetrachlorodibenzodioxin co-treated with the compound] results in increased expression of BET1 mRNA (PMID 17942748)
- [Tetrachlorodibenzodioxin co-treated with the compound] results in increased expression of BET1L mRNA (PMID 17942748)
- [Tetrachlorodibenzodioxin co-treated with the compound] results in decreased expression of BEX1 mRNA (PMID 17942748)
- [Tetrachlorodibenzodioxin co-treated with the compound] results in increased expression of BICD2 mRNA (PMID 17942748)
- [Tetrachlorodibenzodioxin co-treated with the compound] results in increased expression of BIN3 mRNA (PMID 17942748)
- the compound inhibits the reaction [IL1B protein results in increased expression of BIRC3 mRNA] (PMID 12072388)
- [Tetrachlorodibenzodioxin co-treated with the compound] results in increased expression of BIRC3 mRNA (PMID 17942748)
- [Tetrachlorodibenzodioxin co-treated with the compound] results in increased expression of BIRC5 mRNA (PMID 17942748)
- [Tetrachlorodibenzodioxin co-treated with the compound] results in increased expression of BLCAP mRNA (PMID 17942748)
- [Tetrachlorodibenzodioxin co-treated with the compound] results in decreased expression of BLOC1S6 mRNA (PMID 17942748)
- [Tetrachlorodibenzodioxin co-treated with the compound] results in increased expression of BLVRA mRNA (PMID 17942748)
- [Tetrachlorodibenzodioxin co-treated with the compound] results in increased expression of BLZF1 mRNA (PMID 17942748)
- [Tetrachlorodibenzodioxin co-treated with the compound] results in increased expression of BMP1 mRNA (PMID 17942748)
- [Tetrachlorodibenzodioxin co-treated with the compound] results in increased expression of BMP2K mRNA (PMID 17942748)
- [Tetrachlorodibenzodioxin co-treated with the compound] results in increased expression of BNIP2 mRNA (PMID 17942748)
- [Tetrachlorodibenzodioxin co-treated with the compound] results in decreased expression of BNIP3 mRNA (PMID 17942748)
- [Tetrachlorodibenzodioxin co-treated with the compound] results in increased expression of BOP1 mRNA (PMID 17942748)
- [Tetrachlorodibenzodioxin co-treated with the compound] results in increased expression of BORCS5 mRNA (PMID 17942748)
- [Ibuprofen co-treated with hydroxyibuprofen co-treated with Diclofenac co-treated with the compound] results in increased expression of BRCA2 mRNA (PMID 37844793)
- [Tetrachlorodibenzodioxin co-treated with the compound] results in increased expression of BRCA2 mRNA (PMID 17942748)
- [Tetrachlorodibenzodioxin co-treated with the compound] results in increased expression of BRD3 mRNA (PMID 17942748)
- [Tetrachlorodibenzodioxin co-treated with the compound] results in increased expression of BRD7 mRNA (PMID 17942748)
- [Tetrachlorodibenzodioxin co-treated with the compound] results in increased expression of BRD8 mRNA (PMID 17942748)
- [Tetrachlorodibenzodioxin co-treated with the compound] results in increased expression of BRF1 mRNA (PMID 17942748)
- [Tetrachlorodibenzodioxin co-treated with the compound] results in increased expression of BRI3BP mRNA (PMID 17942748)
- [Tetrachlorodibenzodioxin co-treated with the compound] results in increased expression of BRMS1 mRNA (PMID 17942748)
- [Tetrachlorodibenzodioxin co-treated with the compound] results in increased expression of BRPF1 mRNA (PMID 17942748)
- [Tetrachlorodibenzodioxin co-treated with the compound] results in increased expression of BTBD9 mRNA (PMID 17942748)
- [Tetrachlorodibenzodioxin co-treated with the compound] results in increased expression of BTG1 mRNA (PMID 17942748)
- [Tetrachlorodibenzodioxin co-treated with the compound] results in increased expression of BTG2 mRNA (PMID 17942748)
- [Tetrachlorodibenzodioxin co-treated with the compound] results in increased expression of BTG4 mRNA (PMID 17942748)
- [Tetrachlorodibenzodioxin co-treated with the compound] results in increased expression of BTK mRNA (PMID 17942748)
- [Tetrachlorodibenzodioxin co-treated with the compound] results in increased expression of BUB1 mRNA (PMID 17942748)
- [Tetrachlorodibenzodioxin co-treated with the compound] results in increased expression of BUB1B mRNA (PMID 17942748)
- [Tetrachlorodibenzodioxin co-treated with the compound] results in increased expression of BYSL mRNA (PMID 17942748)
- [Tetrachlorodibenzodioxin co-treated with the compound] results in increased expression of BZW1 mRNA (PMID 17942748)
- [Tetrachlorodibenzodioxin co-treated with the compound] results in increased expression of C1QA mRNA (PMID 17942748)
- [the compound co-treated with IL1B protein] results in increased expression of C1QB mRNA (PMID 12072388)
- [Tetrachlorodibenzodioxin co-treated with the compound] results in increased expression of C1QB mRNA (PMID 17942748)
- [Tetrachlorodibenzodioxin co-treated with the compound] results in increased expression of C1QL3 mRNA (PMID 17942748)
- [Tetrachlorodibenzodioxin co-treated with the compound] results in increased expression of C1QTNF4 mRNA (PMID 17942748)
- [Tetrachlorodibenzodioxin co-treated with the compound] results in decreased expression of C1S mRNA (PMID 17942748)
- [Tetrachlorodibenzodioxin co-treated with the compound] results in decreased expression of C3 mRNA (PMID 17942748)
- [Tetrachlorodibenzodioxin co-treated with the compound] results in increased expression of C4B mRNA (PMID 17942748)
- [Tetrachlorodibenzodioxin co-treated with the compound] results in increased expression of C6 mRNA (PMID 17942748)
- [Tetrachlorodibenzodioxin co-treated with the compound] results in increased expression of CAB39L mRNA (PMID 17942748)
- [Tetrachlorodibenzodioxin co-treated with the compound] results in increased expression of CABIN1 mRNA (PMID 17942748)
- [Tetrachlorodibenzodioxin co-treated with the compound] results in increased expression of CABYR mRNA (PMID 17942748)
- ESR1 gene mutant form inhibits the reaction [the compound results in increased expression of CACNA1G mRNA] (PMID 29112739)
- [Tetrachlorodibenzodioxin co-treated with the compound] results in increased expression of CACNA1G mRNA (PMID 17942748)
- ESR1 gene mutant form inhibits the reaction [the compound results in increased expression of CACNA1H mRNA] (PMID 29112739)
- ESR1 gene mutant form inhibits the reaction [the compound results in increased expression of CACNA1I mRNA] (PMID 29112739)
- [Tetrachlorodibenzodioxin co-treated with the compound] results in increased expression of CACNA1S mRNA (PMID 17942748)
- [Tetrachlorodibenzodioxin co-treated with the compound] results in increased expression of CACNG4 mRNA (PMID 17942748)
- [Tetrachlorodibenzodioxin co-treated with the compound] results in increased expression of CACYBP mRNA (PMID 17942748)
- [Tetrachlorodibenzodioxin co-treated with the compound] results in increased expression of CADPS2 mRNA (PMID 17942748)
- [Tetrachlorodibenzodioxin co-treated with the compound] results in decreased expression of CALB1 mRNA (PMID 17942748)
- [Tetrachlorodibenzodioxin co-treated with the compound] results in increased expression of CALM1 mRNA (PMID 17942748)
- [Tetrachlorodibenzodioxin co-treated with the compound] results in increased expression of CALM3 mRNA (PMID 17942748)
- [Tetrachlorodibenzodioxin co-treated with the compound] results in increased expression of CALN1 mRNA (PMID 17942748)
- [Tetrachlorodibenzodioxin co-treated with the compound] results in increased expression of CALR mRNA (PMID 17942748)
- [Tetrachlorodibenzodioxin co-treated with the compound] results in increased expression of CALR3 mRNA (PMID 17942748)
- [Tetrachlorodibenzodioxin co-treated with the compound] results in increased expression of CALY mRNA (PMID 17942748)
- [Tetrachlorodibenzodioxin co-treated with the compound] results in increased expression of CAMK1 mRNA (PMID 17942748)
- [Tetrachlorodibenzodioxin co-treated with the compound] results in increased expression of CAMK1D mRNA (PMID 17942748)
- [Tetrachlorodibenzodioxin co-treated with the compound] results in increased expression of CAMK4 mRNA (PMID 17942748)
- [Tetrachlorodibenzodioxin co-treated with the compound] results in increased expression of CAMKK2 mRNA (PMID 17942748)
- [Tetrachlorodibenzodioxin co-treated with the compound] results in increased expression of CAMP mRNA (PMID 17942748)
- [Tetrachlorodibenzodioxin co-treated with the compound] results in increased expression of CANT1 mRNA (PMID 17942748)
- [Tetrachlorodibenzodioxin co-treated with the compound] results in increased expression of CAPG mRNA (PMID 17942748)
- [Tetrachlorodibenzodioxin co-treated with the compound] results in increased expression of CAPZA1 mRNA (PMID 17942748)
- [Tetrachlorodibenzodioxin co-treated with the compound] results in increased expression of CAPZA3 mRNA (PMID 17942748)
- [Tetrachlorodibenzodioxin co-treated with the compound] results in increased expression of CAPZB mRNA (PMID 17942748)
- [Tetrachlorodibenzodioxin co-treated with the compound] results in increased expression of CAR2 mRNA (PMID 17942748)
- [Tetrachlorodibenzodioxin co-treated with the compound] results in decreased expression of CAR3 mRNA (PMID 17942748)
- [Tetrachlorodibenzodioxin co-treated with the compound] results in increased expression of CAR5B mRNA (PMID 17942748)
- [Tetrachlorodibenzodioxin co-treated with the compound] results in increased expression of CARD10 mRNA (PMID 17942748)
- [Tetrachlorodibenzodioxin co-treated with the compound] results in increased expression of CARHSP1 mRNA (PMID 17942748)
- [Tetrachlorodibenzodioxin co-treated with the compound] results in increased expression of CARS1 mRNA (PMID 17942748)
- ESR1 gene mutant form inhibits the reaction [the compound results in decreased expression of CARTPT mRNA] (PMID 29112739)
- [Tetrachlorodibenzodioxin co-treated with the compound] results in increased expression of CASP1 mRNA (PMID 17942748)
- [Tetrachlorodibenzodioxin co-treated with the compound] results in decreased expression of CASP2 mRNA (PMID 17942748)
- Streptozocin inhibits the reaction [the compound results in decreased expression of CASP3 mRNA] (PMID 29935216)
- [Tetrachlorodibenzodioxin co-treated with the compound] results in decreased expression of CASP6 mRNA (PMID 17942748)
- [Tetrachlorodibenzodioxin co-treated with the compound] results in increased expression of CASP7 mRNA (PMID 17942748)
- [the compound co-treated with Desogestrel] results in decreased activity of CAT protein (PMID 17541152)
- [the compound co-treated with Levonorgestrel] results in decreased activity of CAT protein (PMID 17541152)
- Melatonin inhibits the reaction [the compound results in decreased expression of CAT mRNA] (PMID 31931096)
- [Tetrachlorodibenzodioxin co-treated with the compound] results in increased expression of CBFA2T3 mRNA (PMID 17942748)
- [Tetrachlorodibenzodioxin co-treated with the compound] results in increased expression of CBFB mRNA (PMID 17942748)
- [Tetrachlorodibenzodioxin co-treated with the compound] results in increased expression of CBL mRNA (PMID 17942748)
- [Tetrachlorodibenzodioxin co-treated with the compound] results in increased expression of CBLN2 mRNA (PMID 17942748)
- [Tetrachlorodibenzodioxin co-treated with the compound] results in increased expression of CBR1 mRNA (PMID 17942748)
- [Tetrachlorodibenzodioxin co-treated with the compound] results in increased expression of CBY1 mRNA (PMID 17942748)
- [Tetrachlorodibenzodioxin co-treated with the compound] results in increased expression of CCDC9 mRNA (PMID 17942748)
- [Tetrachlorodibenzodioxin co-treated with the compound] results in increased expression of CCL11 mRNA (PMID 17942748)
- [Tetrachlorodibenzodioxin co-treated with the compound] results in increased expression of CCL17 mRNA (PMID 17942748)
- [Tetrachlorodibenzodioxin co-treated with the compound] results in increased expression of CCL2 mRNA (PMID 17942748)
- [Tetrachlorodibenzodioxin co-treated with the compound] results in decreased expression of CCL21B mRNA (PMID 17942748)
- [Tetrachlorodibenzodioxin co-treated with the compound] results in increased expression of CCL8 mRNA (PMID 17942748)
- [Tetrachlorodibenzodioxin co-treated with the compound] results in increased expression of CCN1 mRNA (PMID 17942748)
- [Tetrachlorodibenzodioxin co-treated with the compound] results in increased expression of CCNB2 mRNA (PMID 17942748)
- [Tetrachlorodibenzodioxin co-treated with the compound] results in increased expression of CCND1 mRNA (PMID 17942748)
- [Tetrachlorodibenzodioxin co-treated with the compound] results in decreased expression of CCND2 mRNA (PMID 17942748)
- [Tetrachlorodibenzodioxin co-treated with the compound] results in increased expression of CCND3 mRNA (PMID 17942748)
- [Tetrachlorodibenzodioxin co-treated with the compound] results in increased expression of CCNF mRNA (PMID 17942748)
- [Tetrachlorodibenzodioxin co-treated with the compound] results in increased expression of CCNG1 mRNA (PMID 17942748)
- [Tetrachlorodibenzodioxin co-treated with the compound] results in increased expression of CCNH mRNA (PMID 17942748)
- [Tetrachlorodibenzodioxin co-treated with the compound] results in decreased expression of CCNL1 mRNA (PMID 17942748)
- [Tetrachlorodibenzodioxin co-treated with the compound] results in increased expression of CCR5 mRNA (PMID 17942748)
- [Tetrachlorodibenzodioxin co-treated with the compound] results in increased expression of CCR6 mRNA (PMID 17942748)
- [Tetrachlorodibenzodioxin co-treated with the compound] results in increased expression of CCRL2 mRNA (PMID 17942748)
- [Tetrachlorodibenzodioxin co-treated with the compound] results in increased expression of CCT2 mRNA (PMID 17942748)
- [Tetrachlorodibenzodioxin co-treated with the compound] results in increased expression of CCT3 mRNA (PMID 17942748)
- [Tetrachlorodibenzodioxin co-treated with the compound] results in increased expression of CCT4 mRNA (PMID 17942748)
- [Tetrachlorodibenzodioxin co-treated with the compound] results in increased expression of CCT5 mRNA (PMID 17942748)
- [Tetrachlorodibenzodioxin co-treated with the compound] results in increased expression of CCT6A mRNA (PMID 17942748)
- [Tetrachlorodibenzodioxin co-treated with the compound] results in increased expression of CCT7 mRNA (PMID 17942748)
- [Tetrachlorodibenzodioxin co-treated with the compound] results in increased expression of CCT8 mRNA (PMID 17942748)
- the compound promotes the reaction [IL1B protein results in increased expression of CD14 mRNA] (PMID 12072388)
- [Tetrachlorodibenzodioxin co-treated with the compound] results in increased expression of CD14 mRNA (PMID 17942748)
- [Tetrachlorodibenzodioxin co-treated with the compound] results in increased expression of CD164 mRNA (PMID 17942748)
- [Tetrachlorodibenzodioxin co-treated with the compound] results in increased expression of CD200 mRNA (PMID 17942748)
- [Tetrachlorodibenzodioxin co-treated with the compound] results in increased expression of CD22 mRNA (PMID 17942748)
- [Tetrachlorodibenzodioxin co-treated with the compound] results in increased expression of CD2BP2 mRNA (PMID 17942748)
- ESR1 gene mutant form inhibits the reaction [the compound results in decreased expression of CD36 mRNA] (PMID 29112739)
- [Tetrachlorodibenzodioxin co-treated with the compound] results in decreased expression of CD36 mRNA (PMID 17942748)
- [Tetrachlorodibenzodioxin co-treated with the compound] results in increased expression of CD38 mRNA (PMID 17942748)
- [Tetrachlorodibenzodioxin co-treated with the compound] results in decreased expression of CD3D mRNA (PMID 17942748)
- [Tetrachlorodibenzodioxin co-treated with the compound] results in increased expression of CD4 mRNA (PMID 17942748)
- [Tetrachlorodibenzodioxin co-treated with the compound] results in increased expression of CD48 mRNA (PMID 17942748)
- [Tetrachlorodibenzodioxin co-treated with the compound] results in increased expression of CD53 mRNA (PMID 17942748)
- [Tetrachlorodibenzodioxin co-treated with the compound] results in increased expression of CD55 mRNA (PMID 17942748)
- [Tetrachlorodibenzodioxin co-treated with the compound] results in increased expression of CD55B mRNA (PMID 17942748)
- [Tetrachlorodibenzodioxin co-treated with the compound] results in increased expression of CD63 mRNA (PMID 17942748)
- [Tetrachlorodibenzodioxin co-treated with the compound] results in increased expression of CD7 mRNA (PMID 17942748)
- [Tetrachlorodibenzodioxin co-treated with the compound] results in decreased expression of CD74 mRNA (PMID 17942748)
- [Tetrachlorodibenzodioxin co-treated with the compound] results in increased expression of CD79B mRNA (PMID 17942748)
- the compound inhibits the reaction [IL1B protein results in increased expression of CD83 mRNA] (PMID 12072388)
- [Tetrachlorodibenzodioxin co-treated with the compound] results in increased expression of CD8A mRNA (PMID 17942748)
- [Tetrachlorodibenzodioxin co-treated with the compound] results in increased expression of CD8B1 mRNA (PMID 17942748)
- [Tetrachlorodibenzodioxin co-treated with the compound] results in increased expression of CD96 mRNA (PMID 17942748)
- [Tetrachlorodibenzodioxin co-treated with the compound] results in increased expression of CDC16 mRNA (PMID 17942748)
- [Tetrachlorodibenzodioxin co-treated with the compound] results in increased expression of CDC25A mRNA (PMID 17942748)
- [Tetrachlorodibenzodioxin co-treated with the compound] results in increased expression of CDC25C mRNA (PMID 17942748)
- [Tetrachlorodibenzodioxin co-treated with the compound] results in increased expression of CDC26 mRNA (PMID 17942748)
- [Tetrachlorodibenzodioxin co-treated with the compound] results in increased expression of CDC37 mRNA (PMID 17942748)
- [Tetrachlorodibenzodioxin co-treated with the compound] results in increased expression of CDC37L1 mRNA (PMID 17942748)
- [Tetrachlorodibenzodioxin co-treated with the compound] results in increased expression of CDC42 mRNA (PMID 17942748)
- [Tetrachlorodibenzodioxin co-treated with the compound] results in increased expression of CDC42EP1 mRNA (PMID 17942748)
- [Tetrachlorodibenzodioxin co-treated with the compound] results in increased expression of CDC42EP2 mRNA (PMID 17942748)
- [Tetrachlorodibenzodioxin co-treated with the compound] results in decreased expression of CDC42EP5 mRNA (PMID 17942748)
- [Tetrachlorodibenzodioxin co-treated with the compound] results in increased expression of CDC42SE1 mRNA (PMID 17942748)
- [Tetrachlorodibenzodioxin co-treated with the compound] results in increased expression of CDC6 mRNA (PMID 17942748)
- [Tetrachlorodibenzodioxin co-treated with the compound] results in increased expression of CDC7 mRNA (PMID 17942748)
- [Tetrachlorodibenzodioxin co-treated with the compound] results in increased expression of CDCA4 mRNA (PMID 17942748)
- [Tetrachlorodibenzodioxin co-treated with the compound] results in increased expression of CDCA5 mRNA (PMID 17942748)
- [Tetrachlorodibenzodioxin co-treated with the compound] results in increased expression of CDCA8 mRNA (PMID 17942748)
- [Tetrachlorodibenzodioxin co-treated with the compound] results in increased expression of CDH13 mRNA (PMID 17942748)
- [Tetrachlorodibenzodioxin co-treated with the compound] results in increased expression of CDH16 mRNA (PMID 17942748)
- [Tetrachlorodibenzodioxin co-treated with the compound] results in increased expression of CDH2 mRNA (PMID 17942748)
- [Tetrachlorodibenzodioxin co-treated with the compound] results in increased expression of CDH23 mRNA (PMID 17942748)
- [Tetrachlorodibenzodioxin co-treated with the compound] results in increased expression of CDHR1 mRNA (PMID 17942748)
- [Tetrachlorodibenzodioxin co-treated with the compound] results in increased expression of CDK1 mRNA (PMID 17942748)
- [Tetrachlorodibenzodioxin co-treated with the compound] results in increased expression of CDK12 mRNA (PMID 17942748)
- [Tetrachlorodibenzodioxin co-treated with the compound] results in increased expression of CDK14 mRNA (PMID 17942748)
- [Tetrachlorodibenzodioxin co-treated with the compound] results in increased expression of CDK18 mRNA (PMID 17942748)
- [Tetrachlorodibenzodioxin co-treated with the compound] results in increased expression of CDK20 mRNA (PMID 17942748)
- [Tetrachlorodibenzodioxin co-treated with the compound] results in increased expression of CDK3 mRNA (PMID 17942748)
- [Tetrachlorodibenzodioxin co-treated with the compound] results in increased expression of CDKN1A mRNA (PMID 17942748)
- [Tetrachlorodibenzodioxin co-treated with the compound] results in increased expression of CDKN3 mRNA (PMID 17942748)
- [Tetrachlorodibenzodioxin co-treated with the compound] results in increased expression of CDR2 mRNA (PMID 17942748)
- [Tetrachlorodibenzodioxin co-treated with the compound] results in increased expression of CDS1 mRNA (PMID 17942748)
- [Tetrachlorodibenzodioxin co-treated with the compound] results in increased expression of CDT1 mRNA (PMID 17942748)
- [Tetrachlorodibenzodioxin co-treated with the compound] results in increased expression of CDV3 mRNA (PMID 17942748)
- [Tetrachlorodibenzodioxin co-treated with the compound] results in increased expression of CDYL mRNA (PMID 17942748)
- [Tetrachlorodibenzodioxin co-treated with the compound] results in increased expression of CEACAM10 mRNA (PMID 17942748)
- [Tetrachlorodibenzodioxin co-treated with the compound] results in increased expression of CEBPB mRNA (PMID 17942748)
- [Tetrachlorodibenzodioxin co-treated with the compound] results in increased expression of CEBPZ mRNA (PMID 17942748)
- [Tetrachlorodibenzodioxin co-treated with the compound] results in increased expression of CELA2A mRNA (PMID 17942748)
- [Tetrachlorodibenzodioxin co-treated with the compound] results in increased expression of CELF2 mRNA (PMID 17942748)
- [Tetrachlorodibenzodioxin co-treated with the compound] results in increased expression of CELSR1 mRNA (PMID 17942748)
- [Tetrachlorodibenzodioxin co-treated with the compound] results in increased expression of CELSR2 mRNA (PMID 17942748)

Compound: Ethinyl Estradiol (MeSH D004997)
